A compound

Properties:
* Formula: C13H18ClNO
* Exact mass: 239.1077
* Mol weight: 239.74

The compound described above: Bupropion
KEGG compound C06860

Comment:
* Same as: D07591

Cross-references:
* CAS: 34841-39-9
* PubChem: 9078
* NIKKAJI: J32.840E
